Pathway: L-phenylalanine degradation
Organism: Pseudomonas aeruginosa (strain LESB58)

Class: Amino-acid degradation

Sub-pathway: acetoacetate and fumarate from L-phenylalanine
Step 4 of 6: Homogentisate 1,2-dioxygenase, gene hmgA (PLES_33141), UniProt B7VA96, EC 1.13.11.5
  homogentisate + O2 = 4-maleylacetoacetate + H(+) [RHEA:15449]
  Cofactors: Fe cation
  Function: Involved in the catabolism of homogentisate (2,5-dihydroxyphenylacetate or 2,5-OH-PhAc), a central intermediate in the degradation of phenylalanine and tyrosine. Catalyzes the oxidative ring cleavage of the aromatic ring of homogentisate to yield maleylacetoacetate.
  Evidence for the pathway: by sequence model
